Dimethylallyl diphosphate biosynthesis in Yersinia pestis bv. Antiqua (strain Angola)

Class: Isoprenoid biosynthesis

Sub-pathway: dimethylallyl diphosphate from (2E)-4-hydroxy-3-methylbutenyl diphosphate
Step 1 of 1: 4-hydroxy-3-methylbut-2-enyl diphosphate reductase, gene ispH (YpAngola_A0787), UniProt A9R005, EC 1.17.7.4
  isopentenyl diphosphate + 2 oxidized [2Fe-2S]-[ferredoxin] + H2O = (2E)-4-hydroxy-3-methylbut-2-enyl diphosphate + 2 reduced [2Fe-2S]-[ferredoxin] + 2 H(+) [RHEA:24488]
  dimethylallyl diphosphate + 2 oxidized [2Fe-2S]-[ferredoxin] + H2O = (2E)-4-hydroxy-3-methylbut-2-enyl diphosphate + 2 reduced [2Fe-2S]-[ferredoxin] + 2 H(+) [RHEA:24825]
  Cofactors: [4Fe-4S] cluster
  Function: Catalyzes the conversion of 1-hydroxy-2-methyl-2-(E)-butenyl 4-diphosphate (HMBPP) into a mixture of isopentenyl diphosphate (IPP) and dimethylallyl diphosphate (DMAPP). Acts in the terminal step of the DOXP/MEP pathway for isoprenoid precursor biosynthesis.
  Evidence for the pathway: by sequence model
